MNXR203104: reaction in the MetaNetX namespace

Reaction: UDP + (E)-ferulic acid beta-D-glucuronate ester = UDP-alpha-D-glucuronate + (E)-ferulate
Mass and charge balanced.
Compounds:
- UDP (MNXM1102128; chebi:58223), C9H11N2O12P2, charge -3, SMILES O=C1C=CN([C@@H]2O[C@H](COP(=O)([O-])OP(=O)([O-])[O-])[C@@H](O)[C@H]2O)C(=O)N1
- (E)-ferulic acid beta-D-glucuronate ester (MNXM125668; chebi:231332), C16H17O10, charge -1, SMILES COC1=CC(/C=C/C(=O)O[C@@H]2O[C@H](C(=O)[O-])[C@@H](O)[C@H](O)[C@H]2O)=CC=C1O
- UDP-alpha-D-glucuronate (MNXM1104890; chebi:58052), C15H19N2O18P2, charge -3, SMILES O=C1C=CN([C@@H]2O[C@H](COP(=O)([O-])OP(=O)([O-])O[C@H]3O[C@H](C(=O)[O-])[C@@H](O)[C@H](O)[C@H]3O)[C@@H](O)[C@H]2O)C(=O)N1
- (E)-ferulate (MNXM573; chebi:29749), C10H9O4, charge -1, SMILES COC1=CC(/C=C/C(=O)[O-])=CC=C1O

The same reaction in each source database:
- Rhea 79955: (E)-ferulate + UDP-alpha-D-glucuronate = (E)-ferulic acid beta-D-glucuronate ester + UDP
